MNXR187029: reaction in the MetaNetX namespace

Reaction: a 1,4-lactone (MNXM15347) + H2O (WATER) = a 4-hydroxyacid (MNXM731512)
Not balanced or not checked.
Compounds:
- a 1,4-lactone (MNXM15347; chebi:37581), C4H3O2*3, charge 0, SMILES [*]C1OC(=O)C([*])C1[*]
- H2O (WATER; mnx:WATER), H2O, charge 0, SMILES [H]O[H]
- a 4-hydroxyacid (MNXM731512; metacycM:CPD-8575), C4H6O3*, charge -1, SMILES [*]C(O)CCC(=O)[O-]

The same reaction in each source database:
- ModelSEED rxn46710: H2O + Gamma-lactones = 2 H+ + CPD-8575
